Simplified scheme of carotenoid biosynthetic pathway in higher plants
Gene-Editing-Mediated Enhancement of Carotenoid Compound Accumulation in Common Wheat Grains. Yajie Guo, et al. Foods. 2026 Mar;15(5). PMC12984822, F1

A simplified scheme of carotenoid biosynthetic pathway in higher plants. Dashed arrows denote multiple reaction steps. GGPP, geranylgeranyl pyrophosphate; PSY, phytoene synthase; PDS, phytoene desaturase; ZISO, ζ-carotene isomerase; ZDS, ζ-carotene desaturase; LCYB, lycopene β-cyclase; LCYE, lycopene ε-cyclase; HYD, β-carotene hydroxylase; ZEP, zeaxanthin epoxidase; VDE, violaxanthin de-epoxidase; NXS, neoxanthin synthase; CRTISO, carotenoid isomerase; ABA, abscisic acid
